Pentose and glucuronate interconversions in Natronomonas pharaonis
Subsystem of OptFlux repository model iOG654, a genome-scale metabolic model of Natronomonas pharaonis. It holds 2 reactions.
The model file names no subsystems; reactions are grouped by the subsystem or pathway that their identifiers have in BiGG, VMH, KEGG or MetaCyc, so a group may be only a fragment of its pathway.

1. UTP:alpha-D-glucose-1-phosphate uridylyltransferase
   UTP + D-Glucose 1-phosphate <-> Pyrophosphate + UDPglucose  (intracellular)

2. UDPglucose:NAD+ oxidoreductase
   UDPglucose + H2O + 2 NAD+ <-> UDPglucuronate + 2 NADH + 3 H+  (intracellular)